UGT2A3 (Homo sapiens): relations recorded in KEGG
These relations were computed from reaction records, so a cited paper may support only one of the underlying steps.

UGT2A3 catalyses a step that follows the step catalysed by ENTPD3; EXTL3; GBGT1; GCNT3; GCNT4; PLOD3; PNPT1.
UGT2A3 catalyses a step that precedes the step catalysed by AK3; ENTPD3; ENTPD5; EXTL3; GBGT1; GCNT3; GCNT4; PLOD3; PNPT1.